Overall schematic diagram
The feedback loop of ANKHD1/lncRNA MALAT1/YAP1 strengthens the radioresistance of CRC by activating YAP1/AKT signaling. Ping-an Yao, et al. Cell Death Dis. 2022 Feb;13(2):103. PMC8810793, F8

There is an ANKHD1/MALAT1/YAP1-feedback loop in CRC cells, which synergistically regulates the nuclear translocation of YAP1 and promotes the transcriptional coactivation of YAP1. Subsequently, YAP1-mediated activation of AKT increases the expression of the MRN complex and then activates the ATM/CHK2-checkpoint pathway, promoting DNA damage repair and ultimately resulting in radioresistance in CRC.

Text mining of the figure suggests these Homo sapiens genes: CDK1, CCNB1, ANKHD1, YAP1, MALAT1, H2AX, RAD50, MRE11, ATM
